Organism: Homo sapiens

Regulation collected from pathway and interaction resources:
- AR (Androgen receptor) regulates transcription of [this gene product] [HTRIdb; PMID 20610535]
- Binding partners, no direction known: HGS [HINT, HuRI; PMID 26871637]; PCM1 [HINT, IntAct; PMID 26297806, 26638075]; TCHP [HuRI, IntAct; PMID 32296183]

Intercellular roles and location: intracellular

Target: KIAA0753
Identifier: Q2KHM9
Protein name: Protein moonraker